SLC25A13
Type: protein
Organism: Homo sapiens
Identifier: Q9UJS0
Protein name: Electrogenic aspartate/glutamate antiporter SLC25A13, mitochondrial

Targets:
- SLC25A13 up-regulates the quantity of aspartic acid (small molecule) by relocalization. PMID 12084073
- SLC25A13 down-regulates the quantity of glutamic acid (small molecule) by relocalization. PMID 12084073